Compound: Nortrachelogenin
KEGG compound C10725

Properties
  Formula: C20H22O7
  Exact mass: 374.1366
  Mol weight: 374.38

Classification
  Phytochemical compounds > Phenylpropanoids > Lignans > Lignans

Cross-references
  CAS: 34444-37-6
  PubChem: 12908
  KNApSAcK: C00000599
  NIKKAJI: J19.091H
